Abcc3 (MGI:MGI:1923658)
GO-CAM causal activity model. Organism: Mus musculus.

Annotated activities:
- Abcc3 has ATPase-coupled transmembrane transporter activity [GO_REF:0000008]
- Abcc3 acts causally upstream of or within canalicular bile acid transport [GO_REF:0000008]
Other statements:
- Abcc3 (located in plasma membrane) [PMID 12951053]